SynGO synapse annotation of Slc6a7
GO-CAM causal activity model. Organism: Rattus norvegicus.
Rationale: In this study, Ranick et al. used immunogold electron microscopy to investigate the subcellular localization of proline transporter (PROT) in the deep layers of the somatosensory cortex, CPN, and CA1 region of the hippocampal formation. They showed that PROT is enriched in small synaptic vesicles (Fig. 4B). In addition, they used subcellular fractionation of rat brain to show that the proline transporter is enriched in the highly purified synaptic vesicle fraction (Fig. 7). 1/2/2018 Pim - Based on the known transmembrane topology of the protein, the "integral component of ... membrane" term was chosen.. Experimental description: For electron microscopy, four adult (250-350 gm) male Sprague Dawley rats (Hilltop Lab) were anesthetized with sodium pentobarbital (150 mg/kg, i.p.) and perfused sequentially through the ascending aorta with (1) 10 ml of heparin solution (1000 U/ml in 0.15 m NaCl), (2) 50 ml of 3.75% acrolein (Polysciences, Niles, IL) and 2% paraformaldehyde in PB, and (3) 200 ml of 2% paraformaldehyde in PB. The brains were removed and post-fixed for 30 min in the latter fixative.

Annotated activities:
1. activity of Slc6a7 [PMID 9870934]
   occurs in: synaptic vesicle membrane (part of caudate-putamen) [PMID 9870934]

2. activity of Slc6a7 [PMID 9870934]
   occurs in: synaptic vesicle membrane (part of hippocampal formation) [PMID 9870934]

3. activity of Slc6a7 [PMID 9870934]
   occurs in: synaptic vesicle membrane (part of neocortex) [PMID 9870934]

Gene products: Slc6a7